# isoflavone 3'-O-methyltransferase
KEGG ortholog K27977
Symbol: OMT4
EC: 2.1.1.398
